# AT2G22730, major facilitator protein (Arabidopsis thaliana)

Lipid-related gene in the LIPID MAPS Proteome Database (LMP011055). Gene ID 816803. UniProt F4IKF6.

Synonyms: T9I22.17; T9I22_17
Alternate names: major facilitator protein
Function: Probable sphingolipid transporter. {ECO:0000250}.
Similarity: Belongs to the major facilitator superfamily. Spinster (TC 2.A.1.49) family. {ECO:0000305}.
Subcellular Location: Mitochondrion inner membrane {ECO:0000250}; Multi-pass membrane protein {ECO:0000250}.
GO process: lipid transport (IEA); transmembrane transport (IEA)
GO component: integral component of membrane (IEA); mitochondrial inner membrane (IEA)
Domains: Major facilitator superfamily; Major facilitator superfamily domain